Caption: Synthesis pathway of RDN8011 adapted from reference.318
Paper: PROTACs in cancer therapy: targeted degradation of GPX4, PARP and epigenetic regulators. Sunny Periyasamy, et al. J Enzyme Inhib Med Chem. 2026 Mar 26;41(1). PMC13084866, S13
Pathway figure: Synthesis pathway of RDN8011 adapted from reference
